Pathway figure: Therapeutic Potentials of Poly (ADP‐Ribose) Polymerase 1 (PARP1) Inhibition in Multiple Sclerosis and Animal Models: Concept Revisiting
Paper: Therapeutic Potentials of Poly (ADP‐Ribose) Polymerase 1 (PARP1) Inhibition in Multiple Sclerosis and Animal Models: Concept Revisiting. Yan Wang, et al. Adv Sci (Weinh). 2022 Feb;9(5):2102853. PMC8844485, F3
Candidate Homo sapiens genes, from OCR of the figure and alias matching: HMGB1, PARP1, RELA, BCR, PARP10, ATM, IL1B, ICAM1

Caption: NF‐κB signaling and its regulation by PARP1 and ADP‐ribosylation. In the classical (or canonical) pathway (depicted here),[] binding of extracellular signals to the membrane receptors leads to activation of the IκB kinase (IKK) complex (consisting two catalytic subunits IKKα and IKKβ and one inhibitory subunit IKK‐γ, aka NF‐kappa‐B essential modulator (NEMO)), which subsequently phosphorylates IκBα and facilitates dissociation of IκBα from RelA(p65)/p50 complex. RelA/p50 heterodimer is then imported into the nucleus, binds to the responsive elements located at NF‐kB target gene promoters, and activates target gene transcription. Crm1‐mediated RelA (a.k.a. p65) nuclear export facilitates the cytoplasmic retention of RelA, thus downregulating NF‐kB target gene expression. PARP1 has been reported to regulate NF‐kB through multiple mechanisms in a context‐dependent manner (Boxes A–D). Box A: In LPS or TNFα‐stimulated primary mouse embryonic fibroblasts (MEFs) and HeLa cells, PARP1 augments NF‐kB‐mediated gene expression by directly interacting with RelA/p50 and histone acetyltransferase P300, a process independent of PARP1's catalytic activity or DNA binding function,[] Box B: In LPS‐stimulated smooth muscle cells (SMCs), PARP1 PARylates RelA and PARylated RelA prevents the binding to Crm1, leading to the nuclear retention of RelA and enhancing NF‐kB‐mediated gene expression.[] Oddly, in smooth muscle cells (SMCs) stimulated by TNFα, RelA nuclear trafficking is not altered by PARP1 inhibition,[] suggesting a context‐dependent regulation of NK‐kB signaling by PARP1. Box C: In mouse embryonic fibroblasts (MEFs) stimulated by DNA‐damaging dose of irradiation, DNA breaks induce PARP1 activation and PARP1 auto‐PARylation (auto‐modification). Auto‐PARylated PARP1 recruits IKKγ, PIASγ, and ataxia‐telangiectasia mutated (ATM) to form a “signalosome” in which PAISγ and ATM SUMoylates and phosphorylates IKKγ, respectively, two essential events for IKK kinase activation and, subsequently, the cascade of NF‐kB activation.[] Box D: In MEFs stimulated by DNA alkylating agents MNNG, nuclear PARP1 catalyzes PARylation of high mobility group box 1 (HMGB1), a chromatin‐binding protein and a robust trigger of innate immune activation. HMGB1 PARylation facilitates its dissociation from chromatin and promotes its nucleus‐to‐cytoplasm shuttle.[] Cytoplasmic HMGB1 may lead out of necrotic cells into the extracellular space where it may bind to Toll‐like receptors (TLRs) and further augment the downstream NF‐κB signaling. Interestingly, in immortalized HeLa and U2OS cells stimulated by IL‐1β and TNFα, the mono‐ADP‐ribosylation enzyme PARP10 MARylates IKKγ and the MARylation event prevents the activation of IKK complex, thus downregulating NF‐kB cascade activation. Hence PARP10 antagonizes NF‐kB.[]
